Equation: octane + 2 reduced [rubredoxin] + O2 + 2 H(+) = 2 oxidized [rubredoxin] + octan-1-ol + H2O
Left side:
- octane: CHEBI:17590; formula C8H18, charge 0; SMILES CCCCCCCC
- O2 [dioxygen]: CHEBI:15379; formula O2, charge 0; SMILES O=O
- 2 x reduced [rubredoxin]: GENERIC:10302; reactive part Fe(2+) (CHEBI:29033)
- 2 x H(+) [hydron]: CHEBI:15378; formula H, charge 1; SMILES [H+]
Right side:
- 2 x oxidized [rubredoxin]: GENERIC:10303; reactive part Fe(3+) (CHEBI:29034)
- octan-1-ol: CHEBI:16188; formula C8H18O, charge 0; SMILES CCCCCCCCO
- H2O [water]: CHEBI:15377; formula H2O, charge 0; SMILES O
Reaction SMILES (left to right): CCCCCCCC.[Fe+2].[Fe+2].O=O.[H+].[H+]>>[Fe+3].[Fe+3].CCCCCCCCO.[H]O[H]
Status: approved, chemically balanced.

Enzymes curated in Swiss-Prot (7 proteins, 5 organisms):
- Pseudomonas aeruginosa (strain ATCC 15692 / DSM 22644 / CIP 104116 / JCM 14847 / LMG 12228 / 1C / PRS 101 / PAO1): alkB2 (Q6H941; experimental; PMID:14574114); alkB1 (Q9I0R2; experimental; PMID:14574114)
- Acinetobacter baylyi (strain ATCC 33305 / BD413 / ADP1): alkB (O31250)
- Alcanivorax borkumensis (strain ATCC 700651 / DSM 11573 / NCIMB 13689 / SK2): alkB1 (Q0VKZ3; curator inference; PMID:14871210); alkB2 (Q0VTH3; curator inference; PMID:14871210)
- Ectopseudomonas oleovorans (Pseudomonas oleovorans): alkB (P12691; by similarity)
- Pseudomonas putida (Arthrobacter siderocapsulatus): alkB (Q9WWW6; by similarity)

Literature: PMID:4317878, PMID:4294330, PMID:4395379

Enzyme classification: EC 1.14.15.3, alkane 1-monooxygenase
Gene Ontology function: GO:0018685 alkane 1-monooxygenase activity
Cross-references: MetaCyc ALKANE-1-MONOOXYGENASE-RXN; KEGG R02879
Rhea entry RHEA:19341.
